phenidone
Homo sapiens, Comparative Toxicogenomics Database, MeSH C015429

Phenidone results in decreased activity of protein:
- NQO1 (PMID 11154737)

Interactions in context:
- phenidone promotes the reaction [Arachidonic Acid results in increased secretion of INS protein] (PMID 17192482)

Effects on cell and tissue processes:
- phenidone results in decreased natural killer cell mediated cytotoxicity, in Lymphocytes (PMID 3081633)
